UPF0244 protein yjjX (yjjX, b4394, UniProt P39411)

Organism: Escherichia coli K-12 MG1655
EC: 3.6.1.73
General function: Involved in nucleoside-triphosphatase activity
Specific function: Specific function unknown

Reactions:
A nucleoside triphosphate + Water => a nucleoside diphosphate + Inorganic phosphate

Pathways:
Collection of Reactions without pathways (PW001891)

Metabolites:
2'-Deoxyinosine triphosphate; DIDP; Hydrogen ion; IDP; Inorganic phosphate; Inosine triphosphate; Phosphate; Water; Xanthosine 5-triphosphate; XDP

References:
PMID 9278503, PMID 7610040, PMID 16738553, PMID 7001368, PMID 7841459